Increased, Inhibitory postsynaptic potential
Key event 1012, AOP-Wiki

Level of organisation: Cellular
Cell type: neuron
Component: process inhibitory postsynaptic potential (GO:0060080), action increased
Upstream events: Increased, Neuronal synaptic inhibition
Downstream events: Induction, Somatic muscle paralysis; Induction, pharyngeal muscle paralysis

Part of:
- Ionotropic gamma-aminobutyric acid receptor activation mediated neurotransmission inhibition leading to mortality (AOP 160, as key event)
- Glutamate-gated chloride channel activation leading to neurotransmission inhibition associated mortality (AOP 161, as key event)
- Neuron defect induced early behavioral change (AOP 471, as key event)